SynGO synapse annotation of Plekhg5
GO-CAM causal activity model. Organism: Mus musculus.
Rationale: Plekhg5 is a GEF that regulates the activity of Rab26 (Fig 7). In axons, loss of Plekhg5 led to a reduction in autophagosome density that could be elevated by expression of Rab26QL. Additionally, loss of the GEF also increases levels of the synaptic vesicle markers (synaptophysin 1, synaptobrevin 1, synaptotagmin 1 and synapsin 1). This is indicative that Rab26 and its GEF is involved in the degradation of synaptic vesicle proteins via autophagy. Uniprot: has lipid anchor. Experimental description: - "To generate Plekhg5-deficient mice...."
Gene products: Plekhg5

Annotated activities:
1. activity of Plekhg5 [cell-based assay, confocal microscopy, direct assay, electron microscopy, knockout, wide-field fluorescence microscopy: PMID 29084947]
   part of: regulation protein catabolic process at presynapse (occurs in hippocampal formation) [PMID 29084947]